GD1a analog
KEGG glycan G04638
Also called: (Gal)2 (GalNAc)1 (Glc)1 (Kdn)1 (Neu5Ac)1 (Cer)1

[Properties]
* Mass: 1231.1 (Cer)
* Composition: (Gal)2 (GalNAc)1 (Glc)1 (Kdn)1 (Neu5Ac)1 (Cer)1

[Cross-references]
* CCSD
* GlyTouCan: G77496WX
* JCGGDB: JCGG-STR030259
* GlycoEpitope: EP0104
